Possible Homo sapiens genes, matched automatically to the figure's text: SLC3A2, SLC7A11, GPX4, LPCAT3, ACSL4

Caption: Molecular mechanisms through which DHA targets ferroptosis in UM cells. DHA is extracted from the leaves of Artemisia annua Linn. The xCT/SLC3A2-GSH-GPX4 system plays a critical role in cellular resistance to ferroptosis. In UM cells, DHA promotes ferroptosis by inhibiting the xCT/GPX4 signaling pathway. In the catabolic products of heme and HO-1, divalent iron ions are generated through the Fenton reaction, which accelerates the accumulation of lipid peroxides and ROS, further promoting ferroptosis. Additionally, the Fenton reaction produces highly reactive hydroxyl radicals (OH-), which, under the catalytic effects of OH- and enzymes such as ACSL4 and LPCA3, initiate the lipid peroxidation chain reaction. PUFAs trigger the lipid peroxidation chain reaction. This cascade ultimately leads to ferroptosis. DHA facilitates ferroptosis primarily through the upregulation of HO-1 and downregulation of the xCT/GPX4 signaling pathway, two key steps that promote ferroptosis. The iron chelator deferoxamine (DFO) prevents iron-dependent lipid peroxidation by sequestering free iron. The red and blue arrows next to HO-1 indicate its dual role: elevated HO-1 can both promote cell survival and induce cell death
Paper: Dihydroartemisinin Induces Ferroptosis in Uveal Melanoma Cells Through the HO-1 and xCT/GPX4 Signaling Pathways. Yuxuan Zhao, et al. Int J Mol Sci. 2026 Apr;27(7). PMC13073528, F6
Pathway figure: Molecular mechanisms through which DHA targets ferroptosis in UM cells
